MNXR119184: protein-N(pi)-phosphohistidine--maltose phosphotransferase

Reaction: beta-maltose (MNXM1106001) [side 1] + an [HPr protein]-Npi-phospho-L-histidine (MNXM162243) [side 2] = beta-maltose 6'-phosphate (MNXM148973) [side 2] + an [HPr]-L-histidine (MNXM162244) [side 2]
Mass and charge balanced. Transport between compartments.
EC numbers: 2.7.1.208 (protein-N(pi)-phosphohistidine--maltose phosphotransferase)

The same reaction in each source database:
- MetaCyc RXN-15167: an [HPr protein]-Npi-phospho-L-histidine [inside] + beta-maltose [outside] => beta-maltose 6'-phosphate [inside] + an [HPr]-L-histidine [inside]
